(-)-trans-carveol dehydrogenase
Rhea reaction RHEA:25848

Enzyme classification: EC 1.1.1.n4, (-)-trans-carveol dehydrogenase
Equation: (1S,5S)-carveol + NAD(+) = (S)-carvone + NADH + H(+)
Left side:
- (1S,5S)-carveol [(+)-cis-carveol]: CHEBI:232; formula C10H16O, charge 0; SMILES C=C(C)[C@H]1CC=C(C)[C@@H](O)C1
- NAD(+) [NAD(1−)]: CHEBI:57540; formula C21H26N7O14P2, charge -1; SMILES NC(=O)c1ccc[n+]([C@@H]2O[C@H](COP(=O)([O-])OP(=O)([O-])OC[C@H]3O[C@@H](n4cnc5c(N)ncnc54)[C@H](O)[C@@H]3O)[C@@H](O)[C@H]2O)c1
Right side:
- (S)-carvone [(+)-carvone]: CHEBI:15399; formula C10H14O, charge 0; SMILES C=C(C)[C@H]1CC=C(C)C(=O)C1
- NADH [NADH(2−)]: CHEBI:57945; formula C21H27N7O14P2, charge -2; SMILES NC(=O)C1=CN([C@@H]2O[C@H](COP(=O)([O-])OP(=O)([O-])OC[C@H]3O[C@@H](n4cnc5c(N)ncnc54)[C@H](O)[C@@H]3O)[C@@H](O)[C@H]2O)C=CC1
- H(+) [hydron]: CHEBI:15378; formula H, charge 1; SMILES [H+]
Reaction SMILES (left to right): C=C(C)[C@H]1CC=C(C)[C@@H](O)C1.NC(=O)C1=CC=C[N+]([C@@H]2O[C@H](COP(=O)([O-])OP(=O)([O-])OC[C@H]3O[C@@H](N4C=NC5=C4N=CN=C5N)[C@H](O)[C@@H]3O)[C@@H](O)[C@H]2O)=C1>>C=C(C)[C@H]1CC=C(C)C(=O)C1.NC(=O)C1=CN([C@@H]2O[C@H](COP(=O)([O-])OP(=O)([O-])OC[C@H]3O[C@@H](N4C=NC5=C4N=CN=C5N)[C@H](O)[C@@H]3O)[C@@H](O)[C@H]2O)C=CC1.[H+]
Status: approved, chemically balanced.

Enzymes curated in Swiss-Prot (1 proteins, 1 organisms):
- Rhodococcus erythropolis (Arthrobacter picolinophilus): limC, (-)-trans-carveol dehydrogenase (Q9RA05; experimental; PMID:10473585)

Literature: PMID:10473585
